MNXR130478: beta-ketoacyl-[acyl-carrier-protein] synthase II

Reaction: CO2 (MNXM13) + 3-Oxo-dodecenoyl-[acyl-carrier protein] (MNXM166237) + acyl carrier protein = 3-Decanoyl-[acyl-carrier protein] (MNXM5086) + Malonyl-[acyl-carrier protein] (MNXM731938)
Not balanced or not checked.
Compounds:
- CO2 (MNXM13; chebi:16526), CO2, charge 0, SMILES O=C=O
- 3-Oxo-dodecenoyl-[acyl-carrier protein] (MNXM166237; sabiorkM:26507)
- acyl carrier protein (named as in the source reaction)
- 3-Decanoyl-[acyl-carrier protein] (MNXM5086; chebi:1480), C10H17OS*, charge 0, SMILES [*]SC(=O)C/C=C\CCCCCC
- Malonyl-[acyl-carrier protein] (MNXM731938; sabiorkM:5446), C3H3O4*, charge 0, SMILES [*]OC(=O)CC(=O)O
EC numbers: 2.3.1.179 (beta-ketoacyl-[acyl-carrier-protein] synthase II); 2.3.1.41 (beta-ketoacyl-[acyl-carrier-protein] synthase I)

The same reaction in each source database:
- SABIO-RK 11400: Malonyl-[acyl-carrier protein] + cis-3-Decenoyl-[acyl-carrier protein] = CO2 + Holo-[acyl-carrier protein] + 3-Oxo-dodecenoyl-[acyl-carrier protein]
